rifampicin(in) = rifampicin(out)
Rhea reaction RHEA:35231

Left side:
- rifampicin [rifampicin zwitterion] (inside): CHEBI:71365; formula C43H58N4O12, charge 0; SMILES CO[C@H]1/C=C/O[C@@]2(C)Oc3c(C)c([O-])c4c(O)c(c(/C=N/N5CC[NH+](C)CC5)c(O)c4c3C2=O)NC(=O)/C(C)=C\C=C\[C@H](C)[C@H](O)[C@@H](C)[C@@H](O)[C@@H](C)[C@H](OC(C)=O)[C@@H]1C
Right side:
- rifampicin [rifampicin zwitterion] (outside): CHEBI:71365; formula C43H58N4O12, charge 0; SMILES CO[C@H]1/C=C/O[C@@]2(C)Oc3c(C)c([O-])c4c(O)c(c(/C=N/N5CC[NH+](C)CC5)c(O)c4c3C2=O)NC(=O)/C(C)=C\C=C\[C@H](C)[C@H](O)[C@@H](C)[C@@H](O)[C@@H](C)[C@H](OC(C)=O)[C@@H]1C
Reaction SMILES (left to right): CO[C@H]1/C=C/O[C@@]2(C)OC3=C(C2=O)C2=C(O)\C(/C=N/N4CC[NH+](C)CC4)=C(NC(=O)/C(C)=C\C=C\[C@H](C)[C@H](O)[C@@H](C)[C@@H](O)[C@@H](C)[C@H](OC(C)=O)[C@@H]1C)/C(O)=C\2C(/[O-])=C\3C>>CO[C@H]1/C=C/O[C@@]2(C)OC3=C(C2=O)C2=C(O)\C(/C=N/N4CC[NH+](C)CC4)=C(NC(=O)/C(C)=C\C=C\[C@H](C)[C@H](O)[C@@H](C)[C@@H](O)[C@@H](C)[C@H](OC(C)=O)[C@@H]1C)/C(O)=C\2C(/[O-])=C\3C
Status: approved, transport across a membrane, chemically balanced.
